# nicotinate-nucleotide--dimethylbenzimidazole phosphoribosyltransferase
KEGG ortholog K00768
Symbol: cobU, cobT
EC: 2.4.2.21

## Reactions catalysed
- Nicotinate D-ribonucleotide + Dimethylbenzimidazole <=> Nicotinate + N1-(5-Phospho-alpha-D-ribosyl)-5,6-dimethylbenzimidazole + H+ (R04148)

## Pathways
- Porphyrin metabolism (map00860)
- Metabolic pathways (map01100)
- Biosynthesis of cofactors (map01240)

## Modules
- Cobalamin biosynthesis, cobyrinate a,c-diamide => cobalamin (M00122)

## Functional classification
- Enzymes > 2. Transferases > 2.4  Glycosyltransferases > 2.4.2  Pentosyltransferases > 2.4.2.21  nicotinate-nucleotide---dimethylbenzimidazole phosphoribosyltransferase

## Genes in model organisms
- Escherichia coli K-12 MG1655: cobT
- Mycobacterium tuberculosis H37Rv: cobT
- Pseudomonas aeruginosa PAO1: cobU

## Cross-references
- COG: COG2038
- GO: 0008939

## References
- Chen P et al. The end of the cob operon: evidence that the last gene (cobT) catalyzes synthesis of the lower ligand of vitamin B12, dimethylbenzimidazole. J Bacteriol 177:1461-9 (1995) PMID:7883701
- Cheong CG et al. Three-dimensional structure of the L-threonine-O-3-phosphate decarboxylase (CobD) enzyme from Salmonella enterica. Biochemistry 41:4798-808 (2002) doi:10.1021/bi012111w
